MNXR114158: zeaxanthin:oxygen oxidoreductase (7,8-cleaving)

Reaction: all-trans-zeaxanthin (MNXM1364630) + O2 (MNXM735438) = 3beta-hydroxy-beta-cyclocitral (MNXM4177) + (3R)-3-hydroxy-8'-apo-beta-carotenal (MNXM739226)
Mass and charge balanced.
Compounds:
- all-trans-zeaxanthin (MNXM1364630; chebi:27547), C40H56O2, charge 0, SMILES CC1=C(/C=C/C(C)=C/C=C/C(C)=C/C=C/C=C(C)/C=C/C=C(C)/C=C/C2=C(C)C[C@@H](O)CC2(C)C)C(C)(C)C[C@H](O)C1
- O2 (MNXM735438; chebi:15379), O2, charge 0, SMILES O=O
- 3beta-hydroxy-beta-cyclocitral (MNXM4177; chebi:53167), C10H16O2, charge 0, SMILES CC1=C(C=O)C(C)(C)C[C@H](O)C1
- (3R)-3-hydroxy-8'-apo-beta-carotenal (MNXM739226; chebi:53159), C30H40O2, charge 0, SMILES CC1=C(/C=C/C(C)=C/C=C/C(C)=C/C=C/C=C(C)/C=C/C=C(\C)C=O)C(C)(C)C[C@H](O)C1
EC numbers: 1.13.11.84 (crocetin dialdehyde synthase)

The same reaction in each source database:
- KEGG R10843 (zeaxanthin:oxygen oxidoreductase (7,8-cleaving)): Zeaxanthin + Oxygen <=> beta-Citraurin + (3S)-3-Hydroxycyclocitral
- MetaCyc RXN-15979: zeaxanthin + dioxygen => beta-citraurin + 3beta-hydroxy-beta-cyclocitral
- Rhea 43592: all-trans-zeaxanthin + O2 = (3R)-3-hydroxy-8'-apo-beta-carotenal + 3beta-hydroxy-beta-cyclocitral
- ModelSEED rxn48013: O2 + Zeaxanthin = (3S)-3-Hydroxycyclocitral + 3beta-hydroxy-8'-apo-beta-carotenal
